A KEGG ortholog group

## Pathways
  Motor proteins (map04814)

## Functional classification
  KEGG Orthology (KO) > Brite Hierarchies > Protein families: signaling and cellular processes > Cytoskeleton proteins
  Cytoskeleton proteins > Eukaryotic cytoskeleton proteins > Actin filaments / Microfilaments > Actins > Actins

Name of this ortholog: actin, other eukaryote
KEGG ortholog K10355
Symbol: ACTF

## Genes in model organisms
  Saccharomyces cerevisiae (budding yeast): ACT1
  Arabidopsis thaliana (thale cress): ACT8, ACT1, ACT9, AT2G42100, AT2G42170, ACT11, ACT2, ACT12, ACT3, ACT7, ACT4
  Schizosaccharomyces pombe (fission yeast): act1
  Oryza sativa japonica (Japanese rice): AC7, AC1, AC3, 4337566, 4338914, AC2, 4349863, 4351585, 4352927, 9269066

## References
  Kandasamy MK et al. Functional nonequivalency of actin isovariants in Arabidopsis. Mol Biol Cell 13:251-61 (2002) doi:10.1091/mbc.01-07-0342
  Kandasamy MK et al. One plant actin isovariant, ACT7, is induced by auxin and required for normal callus formation. Plant Cell 13:1541-54 (2001) doi:10.1105/TPC.010026
